Pathway figure: Molecular mechanism of pyroptosis and its inhibitors
Paper: Programmed cell death inhibitors: a new hope for cancer therapy?. Yuting Zhong, et al. World J Surg Oncol. 2026;24(NA). PMC12990604, F2
Automatic matches of the figure's words to Homo sapiens gene names (unchecked): GSDMB, NLRP3, GSDMD

Caption: Molecular mechanism of pyroptosis and its inhibitors. In the canonical pathway, stress signals such as PAMPs and DAMPs trigger the assembly of the NLRP3 inflammasome, which recruits and activates caspase-1. Activated caspase-1 proteolytically cleaves GSDMD to release GSDMD-NT and simultaneously processes pro-inflammatory cytokines (pro-IL-1β/IL-18) into their mature forms. In the non-canonical pathway, intracellular LPS from Gram-negative bacteria directly binds to and activates human caspase-4/5 (Caspase-11 in mice). These caspases also cleave GSDMD to liberate the GSDMD-NT. In both pathways, the liberated GSDMD-NT oligomerizes and inserts into the plasma membrane, forming transmembrane pores. These pores trigger a rapid K⁺ efflux, leading to cell swelling and eventual lysis (pyroptosis), and facilitate the extracellular release of mature cytokines and other DAMPs. Pyroptosis inhibitors include DMF, disulfiram, NSA, and LDC7559. Abbreviation: DAMPs: Damage-Associated Molecular Patterns, GSDMB: Gasdermin B, GSDMD: Gasdermin D, GSDMD-CT: Gasdermin D C-Terminal domain, GSDMD-NT: Gasdermin D N-Terminal domain, IL-1β: Interleukin 1 beta, IL-18: Interleukin 18, NLRP3: NOD-like receptor family pyrin domain containing 3, NSA: Necrosulfonamide, PAMPS: Pathogen-associated molecular patterns
